Regulon: sigO regulon
Organism: Bacillus subtilis 168
Source: SubtiWiki
co-sigma factor with RsoA
Regulator gene: alternative sigma factor
Function: RNA polymerase sigma factor
Locus: BSU_33230

Activated targets (5):
Operon sigO-rsoA
  - sigO (BSU_33230), co-sigma factor with RsoA: sigma factor
  - rsoA (BSU_33222), co-sigma factor (with SigO): sigma factor
Operon oxdC-rsiO
  - oxdC (BSU_33240), oxalate decarboxylase: sigma factor
  - rsiO (BSU_33250), anti-Sig(SigO-RsoA): sigma factor
- yvrJ (BSU_33239), unknown: sigma factor
